Tnfrsf12a (MGI:MGI:1351484)
GO-CAM causal activity model. Organism: Mus musculus.

Annotated activities:
- Tnfrsf12a acts causally upstream of or within cell adhesion [direct assay: PMID 10551889]
- Tnfrsf12a acts causally upstream of or within substrate-dependent cell migration, cell attachment to substrate [direct assay: PMID 10551889]
- Tnfrsf12a acts causally upstream of or within extrinsic apoptotic signaling pathway [direct assay: PMID 12821115]
- Tnfrsf12a acts causally upstream of or within positive regulation of axon extension [direct assay: PMID 14573547]
- Tnfrsf12a has protein binding; input Rac1 [physical interaction: PMID 14573547]
Other statements:
- Tnfrsf12a (located in cell surface) [direct assay: PMID 12821115]
- Tnfrsf12a (located in plasma membrane) [direct assay: PMID 10551889]
- Tnfrsf12a (located in ruffle) [direct assay: PMID 14573547]